Organism: Homo sapiens

Ligands in cell-cell communication lists:
1. IGF2R (Cation-independent mannose-6-phosphate receptor): listed by HPMR (via LIANA); most lists have ligand and receptor the other way round
2. IGFBP1 (Insulin-like growth factor-binding protein 1): listed by OmniPath ligrecextra; inhibition; PMID 10407151, 10810289, 33961781, 22578544
3. IGFBP2 (Insulin-like growth factor-binding protein 2): listed by OmniPath ligrecextra; inhibition; PMID 1714916, 8781553, 2465304
4. IGFBP3 (Insulin-like growth factor-binding protein 3): listed by OmniPath ligrecextra; inhibition; PMID 10407151, 11749962, 9446566, 11600567, 9497324, 22578544
5. IGFBP4 (Insulin-like growth factor-binding protein 4): listed by OmniPath ligrecextra; inhibition; PMID 10407151, 37398436, 9722589, 33961781, 16189514
6. IGFBP5 (Insulin-like growth factor-binding protein 5): listed by OmniPath ligrecextra; inhibition; PMID 10407151, 33961781, 9497324, 16189514
7. IGFBP6 (Insulin-like growth factor-binding protein 6): listed by OmniPath ligrecextra; inhibition; PMID 10407151, 7683646, 33961781, 16713569

Receptor: IGF2
Protein name: Insulin-like growth factor 2